Inhibition, Nuclear factor kappa B (NF-kB) leads to Increase in inflammation
Key event relationship 2644, AOP-Wiki
Upstream event: Inhibition, Nuclear factor kappa B (NF-kB)
Downstream event: Increase in inflammation

Part of:
- Kidney failure induced by inhibition of mitochondrial electron transfer chain through apoptosis, inflammation and oxidative stress pathways (AOP 447)